Drug: Pentagastrin (JAN/USAN/INN)
KEGG drug D01631
Also called: Peptavlon (TN)

[Properties]
- Formula: C37H49N7O9S
- Exact mass: 767.3312
- Mol weight: 767.89

[Efficacy]
- Diagnostic aid (gastric secretion indicator)

[Targets]
- CCKBR

[Pathways of the targets]
- Neuroactive ligand-receptor interaction (hsa04080)
- Gastric acid secretion (hsa04971)

[Classification]
- Anatomical Therapeutic Chemical (ATC) classification > V VARIOUS > V04 DIAGNOSTIC AGENTS > V04C OTHER DIAGNOSTIC AGENTS > V04CG Tests for gastric secretion > V04CG04 Pentagastrin
- Target-based classification of drugs > G Protein-coupled receptors > Rhodopsin family > Cholecystokinin > CCKBR

[Comment]
- ATC code: V04CG04

[Cross-references]
- CAS: 5534-95-2
- PubChem: 7848694
- ChEBI: 31974
- LigandBox: D01631
- NIKKAJI: J3.414B
